Pathway for isoprene synthesis from either endogenous sources (GAP + pyruvate) or exogenous DOX-d2
Rapid Regulation of the Methylerythritol 4-Phosphate Pathway during Isoprene Synthesis. Michael Wolfertz, et al. Plant Physiol. 2004 Aug;135(4):1939-1945. PMC520765, Figure 6

Pathway for isoprene synthesis from either endogenous sources (GAP + pyruvate) or exogenous DOX-d2. Dotted lines indicate hypothesized feedback loops. DXR, DXP reductoisomerase.

Possible Homo sapiens genes, matched automatically to the figure's text: WDTC1, RASA1
